Reaction: 2 dioxygen (CHEBI:15379) + arachidonate (CHEBI:32395) + ROOH (CHEBI:79974) + 4 hydron (CHEBI:15378) => alcohol (CHEBI:30879) + prostaglandin H2(1-) (CHEBI:57405) + 2 water (CHEBI:15377)

Catalytic residues:
- Leu370 (Leu384 in PDB 5cox chain A, CATH 1.10.640.10): steric role
- His374 (His388 in PDB 5cox chain A, CATH 1.10.640.10): metal ligand
- Ser516 (Ser530 in PDB 5cox chain A, CATH 1.10.640.10): electrostatic stabiliser
- Tyr371 (Tyr385 in PDB 5cox chain A, CATH 1.10.640.10): hydrogen bond acceptor, hydrogen bond donor, hydrogen radical acceptor, hydrogen radical donor, radical stabiliser
- Gln189 (Gln203 in PDB 5cox chain A, CATH 1.10.640.10): electrostatic stabiliser, hydrogen bond donor
- His193 (His207 in PDB 5cox chain A, CATH 1.10.640.10): electrostatic stabiliser, hydrogen bond acceptor, hydrogen bond donor, proton acceptor, proton donor
- Gly512 (Gly526 in PDB 5cox chain A, CATH 1.10.640.10): steric role

Mechanism proposal 1 (rating 3 of 3): Mutagenesis studies have identified a number of residues essential for catalysis. The replacement of any one of His207, His309 or His388 (numbering for PGH1) by Gln or Ala abolishes both enzyme activities. His388 is the axial ligand for the haem iron, while His 207 is nearby on the distal side. Puzzlingly, His309 is far away from the active site in the structures which are now available. However, Gln203 has also been implicated in the peroxidase activity, cooperating with His207; while Tyr385 has been shown my mutation to be important for the cyclo-oxygenase activity. Spectroscopic data suggest that a tyrosyl radical formed as a result of peroxide reduction abstracts a hydrogen from arachidonate to start the cyclo-oxygenase reaction.
Step 1. His207 deprotonates the alkyl peroxide, which then coordinates to the Fe(III) centre of the haem cofactor.
Step 2. The peroxo bond collapses, donating two electrons to the Fe(III) centre, which immediately shuttles one into the porphyrin ring, creating Fe(IV). The liberated alkoxide deprotonates His207
Step 3. The porphyrin radical abstracts a hydrogen from Tyr385.
Step 4. Tyr385 abstracts a hydrogen from the arachidonic acid, initiating double bond rearrangement.
Step 5. The carbon radical initiates a homolytic attack on a dioxygen molecule in an addition reaction.
Step 6. The oxygen radical initiates a homolytic attack on the carbon chain, forming a four-membered ring in an addition reaction. This initiates a second homolytic attack, through double bond rearrangement, which causes the formation of a five-membered carbon rind, and initiates homolytic attack on a second dioxygen molecule in an addition reaction.
Step 7. The oxygen radical of the peroxo group abstracts a hydrogen from Tyr385.
Chemical components: cyclisation, intermediate terminated, overall product formed, radical propagation, coordination, unimolecular elimination by the conjugate base, atom stereo change, native state of enzyme is not regenerated, radical formation, redox reaction, intramolecular homolytic addition, hydrogen transfer, coordination to a metal ion, overall reactant used, intermediate formation, proton transfer, bimolecular homolytic addition
References: (PMID:9261177); (PMID:9200703); (PMID:11006543); (PMID:10828979); (PMID:10811226); (PMID:14594816); (PMID:12925531); (PMID:21394223); (PMID:16519515); (PMID:25825493); (PMID:1901057)

The enzyme is prostaglandin-endoperoxide synthase (EC 1.14.99.1), M-CSA entry 37. Reference protein: Ptgs2 (Q05769) of Mus musculus (Mouse).
Converts arachidonate to prostaglandin H2 (PGH2), a committed step in prostanoid synthesis. Constitutively expressed in some tissues in physiological conditions, such as the endothelium, kidney and brain, and in pathological conditions, such as in cancer. PTGS2 is responsible for production of inflammatory prostaglandins. Up-regulation of PTGS2 is also associated with increased cell adhesion, phenotypic changes, resistance to apoptosis and tumor angiogenesis. In cancer cells, PTGS2 is a key step in the production of prostaglandin E2 (PGE2), which plays important roles in modulating motility, proliferation and resistance to apoptosis. Production of prostaglandin hormones in vertebrates depends on this enzyme, which couples the reduction of dangerous hydroperoxides to the generation of a useful oxidised product. The cofactor which makes this possible is a single iron protoporphyrin IX; its interactions with protein ligands are essential for modulating protein function.
